Organism: Homo sapiens

## Subunits
Actin, cytoplasmic 1 (ACTB, UniProt P60709). Actins are highly conserved proteins that are involved in various types of cell motility and are ubiquitously expressed in all eukaryotic cells.
Barrier-to-autointegration factor (BANF1, UniProt O75531). Plays fundamental roles in nuclear assembly, chromatin organization, gene expression and gonad development. May potently compress chromatin structure and be involved in membrane recruitment and chromatin decondensation during nuclear assembly. Contains 2 non-specific dsDNA-binding sites which may promote DNA cross-bridging. Exploited by retroviruses for inhibiting self-destructing autointegration of retroviral DNA, thereby promoting integration of viral DNA into the host chromosome. EMD and BAF are cooperative cofactors of HIV-1 infection. Association of EMD with the viral DNA requires the presence of BAF and viral integrase. The association of viral DNA with chromatin requires the presence of BAF and EMD.
BRCA2 and CDKN1A-interacting protein (BCCIP, UniProt Q9P287). May promote cell cycle arrest by enhancing the inhibition of CDK2 activity by CDKN1A. May be required for repair of DNA damage by homologous recombination in conjunction with BRCA2. May not be involved in non-homologous end joining (NHEJ).
Hsp90 co-chaperone Cdc37 (CDC37, UniProt Q16543). Co-chaperone that binds to numerous kinases and promotes their interaction with the Hsp90 complex, resulting in stabilization and promotion of their activity
Emerin (EMD, UniProt P50402). Stabilizes and promotes the formation of a nuclear actin cortical network. Stimulates actin polymerization in vitro by binding and stabilizing the pointed end of growing filaments. Inhibits beta-catenin activity by preventing its accumulation in the nucleus. Acts by influencing the nuclear accumulation of beta-catenin through a CRM1-dependent export pathway. Links centrosomes to the nuclear envelope via a microtubule association. EMD and BAF are cooperative cofactors of HIV-1 infection. Association of EMD with the viral DNA requires the presence of BAF and viral integrase. The association of viral DNA with chromatin requires the presence of BAF and EMD. Required for proper localization of non-farnesylated prelamin-A/C.
Ras GTPase-activating protein-binding protein 1 (G3BP1, UniProt Q13283), EC 3.6.4.12; 3.6.4.13. May be a regulated effector of stress granule assembly. Phosphorylation-dependent sequence-specific endoribonuclease in vitro. Cleaves exclusively between cytosine and adenine and cleaves MYC mRNA preferentially at the 3'-UTR. ATP- and magnesium-dependent helicase. Unwinds preferentially partial DNA and RNA duplexes having a 17 bp annealed portion and either a hanging 3' tail or hanging tails at both 5'- and 3'-ends. Unwinds DNA/DNA, RNA/DNA, and RNA/RNA substrates with comparable efficiency. Acts unidirectionally by moving in the 5' to 3' direction along the bound single-stranded DNA.
Heterogeneous nuclear ribonucleoprotein K (HNRNPK, UniProt P61978). One of the major pre-mRNA-binding proteins. Binds tenaciously to poly(C) sequences. Likely to play a role in the nuclear metabolism of hnRNAs, particularly for pre-mRNAs that contain cytidine-rich sequences. Can also bind poly(C) single-stranded DNA. Plays an important role in p53/TP53 response to DNA damage, acting at the level of both transcription activation and repression. When sumoylated, acts as a transcriptional coactivator of p53/TP53, playing a role in p21/CDKN1A and 14-3-3 sigma/SFN induction (By similarity). As far as transcription repression is concerned, acts by interacting with long intergenic RNA p21 (lincRNA-p21), a non-coding RNA induced by p53/TP53. This interaction is necessary for the induction of apoptosis, but not cell cycle arrest.
Lamin-B1 (LMNB1, UniProt P20700). Lamins are components of the nuclear lamina, a fibrous layer on the nucleoplasmic side of the inner nuclear membrane, which is thought to provide a framework for the nuclear envelope and may also interact with chromatin.
U6 snRNA-associated Sm-like protein LSm2 (LSM2, UniProt Q9Y333). Binds specifically to the 3'-terminal U-tract of U6 snRNA. May be involved in pre-mRNA splicing.
U6 snRNA-associated Sm-like protein LSm8 (LSM8, UniProt O95777). Binds specifically to the 3'-terminal U-tract of U6 snRNA and is probably a component of the spliceosome.
Histone deacetylase complex subunit SAP130 (SAP130, UniProt Q9H0E3). Acts as a transcriptional repressor. May function in the assembly and/or enzymatic activity of the mSin3A corepressor complex or in mediating interactions between the complex and other regulatory complexes.
Small nuclear ribonucleoprotein Sm D1 (SNRPD1, UniProt P62314). Core component of the spliceosomal U1, U2, U4 and U5 small nuclear ribonucleoproteins (snRNPs), the building blocks of the spliceosome. Thereby, plays an important role in the splicing of cellular pre-mRNAs. Most spliceosomal snRNPs contain a common set of Sm proteins SNRPB, SNRPD1, SNRPD2, SNRPD3, SNRPE, SNRPF and SNRPG that assemble in an heptameric protein ring on the Sm site of the small nuclear RNA to form the core snRNP. May act as a charged protein scaffold to promote snRNP assembly or strengthen snRNP-snRNP interactions through nonspecific electrostatic contacts with RNA.
Lupus La protein (SSB, UniProt P05455). Binds to the 3' poly(U) terminus of nascent RNA polymerase III transcripts, protecting them from exonuclease digestion and facilitating their folding and maturation.
14-3-3 protein beta/alpha (YWHAB, UniProt P31946). Adapter protein implicated in the regulation of a large spectrum of both general and specialized signaling pathway. Binds to a large number of partners, usually by recognition of a phosphoserine or phosphothreonine motif. Binding generally results in the modulation of the activity of the binding partner. Negative regulator of osteogenesis
14-3-3 protein epsilon (YWHAE, UniProt P62258). Adapter protein implicated in the regulation of a large spectrum of both general and specialized signaling pathways. Binds to a large number of partners, usually by recognition of a phosphoserine or phosphothreonine motif. Binding generally results in the modulation of the activity of the binding partner.
Zinc finger Ran-binding domain-containing protein 2 (ZRANB2, UniProt O95218). Splice factor required for alternative splicing of TRA2B/SFRS10 transcripts. May interfere with constitutive 5'- splice site selection

Enzyme or complex: Emerin complex 25